# beta-peptidyl aminopeptidase
EC 3.4.11.25
Class: Hydrolases > Acting on peptide bonds (peptidases) > Aminopeptidases
Also called: BapA (ambiguous)

## Reaction
Cleaves N-terminal beta-homoamino acids from peptides composed of 2 to 6 amino acids

## Comment
Sphingosinicella xenopeptidilytica strain 3-2W4 is able to utilize the beta-peptides beta-homoVal-beta-homoAla-beta-homoLeu and beta-homoAla-beta-homoLeu as sole carbon and energy sources [2].

## Orthologs
beta-peptidyl aminopeptidase (bapA, K20750)

## History
EC 3.4.11.25 created 2011

## References
Heck T et al. Enzymatic degradation of beta- and mixed alpha,beta-oligopeptides. Chem Biodivers 3:1325-48 (2006) PMID:17193247
Geueke B et al. A novel beta-peptidyl aminopeptidase (BapA) from strain 3-2W4 cleaves peptide bonds of synthetic beta-tri- and beta-dipeptides. J Bacteriol 187:5910-7 (2005) PMID:16109932
Geueke B et al. Bacterial beta-peptidyl aminopeptidases with unique substrate specificities for beta-oligopeptides and mixed beta,alpha-oligopeptides. FEBS J 273:5261-72 (2006) PMID:17064315
Heck T et al. Enzyme-catalyzed formation of beta-peptides: beta-peptidyl aminopeptidases BapA and DmpA acting as beta-peptide-synthesizing enzymes. Chem Biodivers 4:2016-30 (2007) PMID:17886858
